A compound

Properties:
* Formula: C15H24O2
* Exact mass: 236.1776
* Mol weight: 236.35

Reactions:
* 2-trans,6-trans-Farnesal + NAD+ + H2O <=> this compound + NADH + H+ (R08146, EC 1.2.1.3)
* this compound + S-Adenosyl-L-methionine <=> Methyl farnesoate + S-Adenosyl-L-homocysteine (R08147, EC 2.1.1.325)
* this compound + [Reduced NADPH---hemoprotein reductase] + Oxygen <=> Juvenile hormone III acid + [Oxidized NADPH---hemoprotein reductase] + H2O (R10925, EC 1.14.14.128, 1.14.13.203)

Pathways:
* Insect hormone biosynthesis (map00981)
* Metabolic pathways (map01100)

This compound is Farnesoic acid.
KEGG compound C16502
Also called: trans,trans-Farnesoic acid; (2E,6E)-Farnesoate

Cross-references:
* CAS: 462-11-3
* PubChem: 47205798
* ChEBI: 84162
* NIKKAJI: J14.294H
